Uqcr11: innate immunity interactions
Curated in InnateDB. Organism: Mus musculus.

Uqcr11 interacts with Stat3 (physical association; Uqcr11 dna). chromatin immunoprecipitation assays, fibroblast, embryonic fibroblast cell line, PMID 19282476